Caption: De novo noscapine biosynthesis in S. cerevisiae. (A) The proposed biosynthetic pathway of noscapine in yeast. Block arrows indicate enzyme-catalyzed steps. Light gray arrows, unmodified yeast enzymes; dark gray arrows, overexpressed and modified yeast enzymes; purple arrows, mammalian (Rattus norvegicus) enzymes; orange arrows, bacterial (Pseudomonas putida) enzymes; green arrows, plant (Papaver somniferum, Coptis japonica) enzymes. Aro10p, phenylpyruvate decarboxylase; Aro1p, pentafunctional arom enzyme; Aro2p, bifunctional chorismate synthase and flavin reductase; Aro4pQ166K, DAHP synthase; Aro7pT226I, chorismate mutase; Aro8p, aromatic aminotransferase I; Aro9p, aromatic aminotransferase II; AT1, 1,13-dihydroxy-N-methylcandine 13-O-acetyltransferase; BBE, berberine bridge enzyme; BH4, 5,6,7,8-tetrahydrobiopterin; CAS, canadine synthase; CNMT, coclaurine N-methyltransferase; CPR, cytochrome P450 reductase; CXE1, 3-O-acetylpapaveroxine carboxylesterase; CYP82X1, 1-hydroxy-13-O-acetyl-N-methylcanadine 8-hydroxylase; CYP82X2, 1-hydroxy-N-methylcanadine 13-hydroxylase; CYP82Y1, 1-hydroxy-N-methylcanadine synthase; DAHP, 3-deoxy-d-arabino-2-heptulosonic acid 7-phosphate; DODC, l-dopa decarboxylase; E4P, erythrose 4-phosphate; MT2/MT3, narcotoline-4′-O-methyltransferase. NCS, (S)-norcoclaurine synthase; NMCH, N-methylcoclaurine hydroxylase; PEP, phosphoenolpyruvate; S9OMT, scoulerine 9-O-methyltransferase; SDR1, short-chain dehydrogenase/reductase; Tkl1p, transketolase; TNMT, tetrahydroprotoberberine cis-N-methyltransferase; Tyr1p, prephenate dehydrogenase; TyrHWR, feedback inhibition-resistant tyrosine hydroxylase (R37E, R38E, W166Y); 4-HPAA, 4-hydroxyphenylacetaldehyde; 4-HPP, 4-hydroxyphenylpyruvate; 4′OMT, 3′-hydroxy-N-methylcoclaurine 4′-O-methyltransferase; and 6OMT, norcoclaurine 6-O-methyltransferase. (B) EIC MRM using noscapine’s highest characteristic precursor ion/product ion transition (414 → 220) of (i) 0.5 μg/L noscapine standard, (ii) CSY1149 media, and (iii) CSY1150 media. CSY1150 was cultured in SD with 2% dextrose in the presence of 10 mM ascorbic acid at 25 °C for 72 h. Growth medium was analyzed by LC–MS/MS MRM. Traces are representative of three biological replicates.
Paper: Complete biosynthesis of noscapine and halogenated alkaloids in yeast. Yanran Li, et al. Proc Natl Acad Sci U S A. 2018 Apr 24;115(17):E3922-E3931. PMC5924921, Fig. 1
Pathway figure: De novo noscapine biosynthesis in S
